SynGO synapse annotation of Nos1ap
Organism: Rattus norvegicus
Type: Gene Ontology causal activity model
Rationale: Fig.4: "NOS1AP and Scrib colocalize to synaptophysin-positive presynaptic specializations in axons." - "Together with our results showing that Scrib associates with presynaptic proteins, these localization data suggest that NOS1AP localizes with Scrib to presynaptic specializations, where it may play a role in synaptic vesicle dynamics and active zone formation." [Fig.5: "NOS1AP and Scrib colocalize in dendrites" - "We cotransfected dissociated rat hippocampal neurons with constructs encoding YFP-NOS1AP, CFP-Scrib, and RFP-synaptophysin. We saw colocalization of all three markers, supporting the notion that NOS1AP and Scrib could play a role presynaptically (Fig. 4G-J, arrows). This analysis showed colocalization of YFP-NOS1AP and actin in spine heads (Fig. 5K-M, arrows), supporting the notion that NOS1AP is found in dendritic spines. Together, these data suggest that NOS1AP and Scrib proteins can localize postsynaptically in dendritic spines."]. Experimental description: - "Hippocampal neurons were isolated from E18 rat embryos as previously reported (Krueger et al., 2003). " - Overexpressed NOS1AP is of rat species: "Supplemental Figure 2. Rat NOS1APc cDNA sequence"

Annotated activities:
1. activity of Nos1ap [cell-based assay, confocal microscopy, over expression analysis: PMID 20357130]
   occurs in: presynapse (part of glutamatergic synapse (part of hippocampal formation)) [PMID 20357130]

Gene products: Nos1ap